UNC5D: pathway-derived functional interactions
Reactome functional interaction network. Organism: Homo sapiens.

UNC5D is functionally linked, without direction, to [same complex, shared input] DCC, NTN1.